Organism: Homo sapiens
Source: DIANA-TarBase

Experimentally supported targets (232):
ABCC10, ACAP2, ACTG1, AGPAT1, AJUBA, AMFR, AMMECR1L, ANKRD52, ANKRD6, ANPEP, ARID1A, ARID3A, ASB1, ASPH, ASXL1, ATP13A3, ATP2B1, ATP6V1E1, ATXN7L3B, AXL, B3GALT5, BAIAP2, BNIP3L, BRPF1, CAPRIN1,
CBLB, CCNG1, CD164, CD63, CD81, CDC25B, CDC42BPB, CDC50A, CDK17, CENPB, CFAP157, CHCHD6, CHRNA10, CLIC1, CLIC4, CNIH1, CNOT12, COL12A1, COL6A1, COPB1, COPB2, CRKL, CTSC, CTU2, DAD1,
DBP, DCAF10, DCAF5, DDR2, DNAJC13, DNMT1, DUSP16, EIF4A3, ELMO1, ENDOD1, ENPP1, ERN1, ERRFI1, ETF1, ETS1, FAM120A, FAM222B, FAM91A1, FAT1, FBLN5, FBN1, FBXW7, FGFR1, FH, FIGNL1,
FLNA, FOXK1, FST, GIGYF1, GNAI2, GP2, GPAT2, GPBP1L1, GRSF1, GUCY1A2, H3C10, HECTD1, HECTD4, HERC1, HMGA1, HMGA2, HOXA10, HPCAL1, HSPA5, HSPG2, IER3, IST1, ITPR3, ITPRID2, JAG2,
JAK1, JUP, KIF1B, KIF21A, KIFC3, KPNA5, LAMP1, LARP1, LIMA1, LRATD2, MAGEF1, MAP1B, MAP3K13, MAPKBP1, MCM5, MCM6, MCM7, MECP2, MED20, MINK1, MLH1, MSH6, MYADM, NAV2, NCKAP1,
NDST1, NDUFC2, NEK7, NFIC, NPC1, NPR1, NR3C1, NRAS, NRIP1, NRP1, NSD1, NUCKS1, NUP214, PABPC1, PAK2, PALM2AKAP2, PBX2P1, PCDH7, PCM1, PEBP1, PFDN4, PFKFB2, PHC2, PIAS1, PIGC,
PLIN5, PLXNA2, PNPLA2, PRKAR1A, PRPF8, PSAP, PXN, RAB11A, RAB14, RBMS1, RCOR3, RNF103, RNF38, RPL4, RPS6KA3, RTL10, RUNX1, SCAMP2, SERPINA1, SERPINA7, SGTA, SHISA5, SLC12A7, SLC1A5, SLC31A1,
SLC39A14, SLC47A1, SLIT2, SMARCA5, SMARCD1, SNX30, SPCS3, SPRED1, SQSTM1, SRD5A3, SRRM2, SSRP1, STAG2, STAT3, SURF4, TAF1B, TAPT1, TAX1BP3, TBL1XR1, TEAD1, TECR, THAP12, THBS1, TM9SF1, TMEM127,
TMEM147, TMEM185B, TNFRSF21, TNRC6B, TPD52L2, TPP1, TSPAN17, TUBA1B, TUBA3C, TUBA4A, UBE4A, USP11, USP22, VEGFA, WASF3, WBP1, WDFY1, WDR41, WNK1, XPO4, YAP1, ZBTB33, ZDHHC4, ZDHHC8, ZEB2,
ZFP36L1, ZMYM4, ZNF384, ZNF451, ZNF518B, ZNF710, ZNF875

microRNA: hsa-miR-214-3p
